Equation: UDP-alpha-D-glucuronate = UDP-alpha-D-galacturonate
Left side:
- UDP-alpha-D-glucuronate [UDP-α-D-glucuronate(3−)]: CHEBI:58052; formula C15H19N2O18P2, charge -3; SMILES O=C([O-])[C@H]1O[C@H](OP(=O)([O-])OP(=O)([O-])OC[C@H]2O[C@@H](n3ccc(=O)[nH]c3=O)[C@H](O)[C@@H]2O)[C@H](O)[C@@H](O)[C@@H]1O
Right side:
- UDP-alpha-D-galacturonate [UDP-α-D-galacturonate(3−)]: CHEBI:57635; formula C15H19N2O18P2, charge -3; SMILES O=C([O-])[C@H]1O[C@H](OP(=O)([O-])OP(=O)([O-])OC[C@H]2O[C@@H](n3ccc(=O)[nH]c3=O)[C@H](O)[C@@H]2O)[C@H](O)[C@@H](O)[C@H]1O
Reaction SMILES (left to right): O=C1C=CN([C@@H]2O[C@H](COP(=O)([O-])OP(=O)([O-])O[C@H]3O[C@H](C(=O)[O-])[C@@H](O)[C@H](O)[C@H]3O)[C@@H](O)[C@H]2O)C(=O)N1>>O=C1C=CN([C@@H]2O[C@H](COP(=O)([O-])OP(=O)([O-])O[C@H]3O[C@H](C(=O)[O-])[C@H](O)[C@H](O)[C@H]3O)[C@@H](O)[C@H]2O)C(=O)N1
Status: approved, chemically balanced.

Enzymes curated in Swiss-Prot (9 proteins, 4 organisms):
- Arabidopsis thaliana (Mouse-ear cress): GAE4 (O22141); GAE3 (O81312); GAE6 (Q9LIS3); GAE2 (Q9LPC1); GAE1 (Q9M0B6; experimental; PMID:15247385); GAE5 (Q9STI6)
- Rhizobium rhizogenes (strain K84 / ATCC BAA-868) (Agrobacterium radiobacter): lpsL (B9J8R3; experimental)
- Thermodesulfobacterium geofontis (strain OPF15): TOPB45_0660 (F8C4X8; experimental)
- Rhizobium meliloti (strain 1021) (Ensifer meliloti) (Sinorhizobium meliloti): lspL (O54067; curator inference; PMID:9765575)

Literature: PMID:15247385, PMID:13821949

Enzyme classification: EC 5.1.3.6, UDP-glucuronate 4-epimerase
Gene Ontology function: GO:0050378 UDP-glucuronate 4-epimerase activity
Cross-references: KEGG R01385; MetaCyc UDP-GLUCURONATE-4-EPIMERASE-RXN
Rhea entry RHEA:11404.
